# hsa-miR-5685

Organism: Homo sapiens
Source: miRTarBase
Content: experimentally tested microRNA to target interactions; genes are those of the organism named

Weak evidence from HITS-CLIP, PMID 19536157 (7):
NCKAP1L, VWA2, METTL21A, HSBP1, CAPN6, UTP4, ZNF101

Weak evidence from HITS-CLIP, PMID 21572407 (1):
PPP1R3D

Weak evidence from HITS-CLIP, PMID 23313552 (3):
ATP6AP1, CABP4, KHDC4

Weak evidence from HITS-CLIP, PMID 23824327 (17):
- IGSF9B (immunoglobulin superfamily member 9B)
- ZNF652 (zinc finger protein 652)
- UBE2J1 (ubiquitin conjugating enzyme E2 J1)
- RORA (RAR related orphan receptor A)
- ATXN7L3 (ataxin 7 like 3)
- EPCIP (exosomal polycystin 1 interacting protein)
- TRIM44 (TRIM family member 44)
- PLEKHA2 (pleckstrin homology domain containing A2)
- BRIX1 (biogenesis of ribosomes BRX1)
- POU2F3 (POU class 2 homeobox 3)
- LYVE1 (lymphatic vessel endothelial hyaluronan receptor 1)
- MGAT5 (alpha-1,6-mannosylglycoprotein 6-beta-N-acetylglucosaminyltransferase)
- NCOA3 (nuclear receptor coactivator 3)
- DYRK1A (dual specificity tyrosine phosphorylation regulated kinase 1A)
- ZBTB8A (zinc finger and BTB domain containing 8A)
- CCDC93 (CCC complex scaffolding subunit CCDC93)
- BCAS2 (BCAS2 pre-mRNA processing factor)

Weak evidence from HITS-CLIP, PMID 27418678 (1):
ZNF286B

Weak evidence from HITS-CLIP, PMID 28735896 (1):
MMP17

Weak evidence from PAR-CLIP, PMID 20371350 (3):
CPSF6, HNRNPAB, ZBTB16

Weak evidence from PAR-CLIP, PMID 21572407 (3):
DCUN1D1, ZNF410, CDC42SE2

Weak evidence from PAR-CLIP, PMID 22012620 (12):
- FSIP2 (fibrous sheath interacting protein 2)
- ARHGEF17 (Rho guanine nucleotide exchange factor 17)
- KIF26B (kinesin family member 26B)
- TAF1D (TATA-box binding protein associated factor, RNA polymerase I subunit D)
- MLEC (malectin)
- SULT1B1 (sulfotransferase family 1B member 1)
- NHLRC4 (NHL repeat containing 4)
- WNT10A (Wnt family member 10A)
- AMDHD2 (amidohydrolase domain containing 2)
- NEURL1 (neuralized E3 ubiquitin protein ligase 1)
- PNMA5 (PNMA family member 5)
- ZDHHC8 (zDHHC palmitoyltransferase 8)

Weak evidence from PAR-CLIP, PMID 22291592 (3):
- EBI3 (Epstein-Barr virus induced 3)
- KALRN (kalirin RhoGEF kinase)
- RBL1 (RB transcriptional corepressor like 1)

Weak evidence from PAR-CLIP, PMID 23592263 (9):
CALU, CREBRF, GNPNAT1, KIAA0930, MAPK13, SEC14L3, VMP1, YWHAG, ZNF324B

Weak evidence from PAR-CLIP, PMID 23708386 (2):
SSTR3, HEYL

Weak evidence from PAR-CLIP, PMID 24398324 (4):
USH1G SLC2A4RG USP53 PFN1

Weak evidence from PAR-CLIP, PMID 26701625 (18):
- TAP2 (transporter 2, ATP binding cassette subfamily B member)
- NCAPH (non-SMC condensin I complex subunit H)
- UBALD2 (UBA like domain containing 2)
- CBX6 (chromobox 6)
- CD302 (CD302 molecule)
- TPM3 (tropomyosin 3)
- BLTP2 (bridge-like lipid transfer protein family member 2)
- ICOSLG (inducible T cell costimulator ligand)
- LY75 (lymphocyte antigen 75)
- CS (citrate synthase)
- PRSS8 (serine protease 8)
- PYCR1 (pyrroline-5-carboxylate reductase 1)
- CDKN1A (cyclin dependent kinase inhibitor 1A)
- LY75-CD302 (LY75-CD302 readthrough)
- HMGA1 (high mobility group AT-hook 1)
- GUK1 (guanylate kinase 1)
- ALDH4A1 (aldehyde dehydrogenase 4 family member A1)
- GRK2 (G protein-coupled receptor kinase 2)

Weak evidence from PAR-CLIP, PMID 27292025 (15):
- AGO2 (argonaute RISC catalytic component 2)
- ESS2 (ess-2 spliceosome associated protein)
- FAM193B (family with sequence similarity 193 member B)
- FCAR (Fc alpha receptor)
- ISY1 (ISY1 spliceosome associated protein)
- LFNG (LFNG O-fucosylpeptide 3-beta-N-acetylglucosaminyltransferase)
- MIEF2 (mitochondrial elongation factor 2)
- MXRA8 (matrix remodeling associated 8)
- NPC1L1 (NPC1 like intracellular cholesterol transporter 1)
- NTMT1 (N-terminal Xaa-Pro-Lys N-methyltransferase 1)
- PDE2A (phosphodiesterase 2A)
- PIK3CD (phosphatidylinositol-4,5-bisphosphate 3-kinase catalytic subunit delta)
- PRRT2 (proline rich transmembrane protein 2)
- RBMS2 (RNA binding motif single stranded interacting protein 2)
- VOPP1 (VOPP1 WW domain binding protein)
